Equation: an all-trans-polyprenyl diphosphate + 1,4-dihydroxy-2-naphthoate + H(+) = a 2-demethylmenaquinol + CO2 + diphosphate
Participants:
- an all-trans-polyprenyl diphosphate: POLYMER:9564; formula HO7P2(C5H8)n, charge (-3)(0)n; polymer of CHEBI:58914
- 1,4-dihydroxy-2-naphthoate: CHEBI:11173; formula C11H7O4, charge -1; SMILES O=C([O-])c1cc(O)c2ccccc2c1O
- H(+) [hydron]: CHEBI:15378; formula H, charge 1; SMILES [H+]
- a 2-demethylmenaquinol: POLYMER:9563; formula C10H8O2(C5H8)n, charge (0)(0)n; polymer of CHEBI:55437
- CO2 [carbon dioxide]: CHEBI:16526; formula CO2, charge 0; SMILES O=C=O
- diphosphate [diphosphate(3−)]: CHEBI:33019; formula HO7P2, charge -3; SMILES O=P([O-])([O-])OP(=O)([O-])O
Status: approved, chemically balanced.
General form of 8 reaction(s):
- all-trans-octaprenyl diphosphate + 1,4-dihydroxy-2-naphthoate + H(+) = 2-demethylmenaquinol-8 + CO2 + diphosphate (RHEA:30099)
- all-trans-heptaprenyl diphosphate + 1,4-dihydroxy-2-naphthoate + H(+) = 2-demethylmenaquinol-7 + CO2 + diphosphate (RHEA:33211)
- 1,4-dihydroxy-2-naphthoate + all-trans-hexaprenyl diphosphate + H(+) = 2-demethylmenaquinol-6 + CO2 + diphosphate (RHEA:44800)
- all-trans-nonaprenyl diphosphate + 1,4-dihydroxy-2-naphthoate + H(+) = 2-demethylmenaquinol-9 + CO2 + diphosphate (RHEA:44804)
- all-trans-decaprenyl diphosphate + 1,4-dihydroxy-2-naphthoate + H(+) = 2-demethylmenaquinol-10 + CO2 + diphosphate (RHEA:44808)
- all-trans-undecaprenyl diphosphate + 1,4-dihydroxy-2-naphthoate + H(+) = 2-demethylmenaquinol-11 + CO2 + diphosphate (RHEA:44812)
- all-trans-dodecaprenyl diphosphate + 1,4-dihydroxy-2-naphthoate + H(+) = 2-demethylmenaquinol-12 + CO2 + diphosphate (RHEA:44816)
- all-trans-tridecaprenyl diphosphate + 1,4-dihydroxy-2-naphthoate + H(+) = 2-demethylmenaquinol-13 + CO2 + diphosphate (RHEA:44820)

Enzymes curated in Swiss-Prot (7 proteins, 7 organisms):
- Escherichia coli (strain K12): menA (P32166; experimental; PMID:9573170)
- Mycobacterium tuberculosis (strain ATCC 25618 / H37Rv): menA (P9WIP3; experimental; PMID:30978223)
- Bacillus subtilis (strain 168): menA (P39582; by sequence model)
- Haemophilus influenzae (strain ATCC 51907 / DSM 11121 / KW20 / Rd): menA (P44739; by sequence model)
- Mycobacterium bovis (strain ATCC BAA-935 / AF2122/97): menA (P65651; by sequence model)
- Mycobacterium leprae (strain TN): menA (O07134; by sequence model)
- Mycobacterium tuberculosis (strain CDC 1551 / Oshkosh): menA (P9WIP2; by sequence model)

Literature: PMID:9573170, PMID:949474, PMID:7275947

Enzyme classification: EC 2.5.1.74, 1,4-dihydroxy-2-naphthoate polyprenyltransferase
Gene Ontology function: GO:0046428 1,4-dihydroxy-2-naphthoate polyprenyltransferase activity
Cross-references: KEGG R05617; MetaCyc RXN-11047
Rhea entry RHEA:26478.
